SLIT signalling
Organism: Homo sapiens
Source: CellChatDB v2

Ligand -> receptor pairs (+ joins subunits):
1. SLIT1 -> ROBO1 (secreted signaling; PMID 10102268)
2. SLIT2 -> ROBO1 (secreted signaling; PMID 10102268)
3. SLIT2 -> ROBO2 (secreted signaling; PMID 10102268)

Ligand-side genes: SLIT1 (Slit homolog 1 protein); SLIT2 (Slit homolog 2 protein)
Receptor genes: ROBO1 (Roundabout homolog 1); ROBO2 (Roundabout homolog 2)